Reaction: Ca(2+) (MNXM128) [side 1] + 4 Na(+) (MNXM27) [side 2] + NH4(+) (MNXM729302) [side 1] = Ca(2+) (MNXM128) [side 2] + 4 Na(+) (MNXM27) [side 1] + NH4(+) (MNXM729302) [side 2]
Mass and charge balanced. Transport between compartments.

The same reaction in each source database:
- BiGG: Calcium [cytosol] + Ammonium [cytosol] + 4 Sodium [extracellular] = 4 Sodium [cytosol] + Calcium [extracellular] + Ammonium [extracellular]
- VMH: 4 Sodium [cytosol] + Ammonium [extracellular] + calcium(2+) [extracellular] => Ammonium [cytosol] + 4 Sodium [extracellular] + calcium(2+) [cytosol]

Names: Na+/Ca2+-NH4+ exchange

Source identifiers: BiGG NCNt, VMH NCNt
MetaNetX MNXR101921
